Lanosterol biosynthesis in Williopsis jadinii (Torula yeast) (Cyberlindnera jadinii)

Class: Terpene metabolism

Sub-pathway: lanosterol from farnesyl diphosphate
Step 1 of 3: Squalene synthase, gene ERG9, UniProt O74165, EC 2.5.1.21
  2 (2E,6E)-farnesyl diphosphate + NADPH + H(+) = squalene + 2 diphosphate + NADP(+) [RHEA:32295]
  2 (2E,6E)-farnesyl diphosphate + NADH + H(+) = squalene + 2 diphosphate + NAD(+) [RHEA:32299]
  Cofactors: Mg(2+)
  Location: Endoplasmic reticulum membrane; Multi-pass membrane protein
